TBL1X/TBL1Y (transducin (beta)-like 1)
Signalling relations curated in SPIKE. Organism: Homo sapiens.

- Family with members: TBL1X, TBL1Y